EC 3.1.1.2: arylesterase

Other names: A-esterase; paraoxonase
Class: Hydrolases (EC 3.-.-.-) > Acting on ester bonds (EC 3.1.-.-) > Carboxylic ester hydrolases (EC 3.1.1.-)
Reaction catalysed:
- a phenyl acetate + H2O = a phenol + acetate + H(+)
Rhea reactions: a phenyl acetate + H2O = a phenol + acetate + H(+) (RHEA:17309)
Comments:
- Acts on many phenolic esters.
- It is likely that the three forms of human paraoxonase are lactonases rather than aromatic esterases.
- The natural substrates of the paraoxonases are lactones, with (+-)-5-hydroxy-6E,8Z,11Z,4Z-eicostetraenoic-acid 1,5-lactone being the best substrate.
Cofactors recorded on its proteins: Ca(2+) (15)

Swiss-Prot proteins (20 in 13 organisms):
- Bos taurus (Bovine): PON2 (Q58DS7)
- Canis lupus familiaris (Dog) (Canis familiaris): PON2 (P54832)
- Escherichia coli (strain K12): tesA (P0ADA1)
- Escherichia coli O6:H1 (strain CFT073 / ATCC 700928 / UPEC): tesA (P0ADA2)
- Gallus gallus (Chicken): PON2 (Q90952)
- Homo sapiens (Human): PON1 (P27169), PON2 (Q15165), PON3 (Q15166)
- Meleagris gallopavo (Wild turkey): PON2 (Q91090)
- Mus musculus (Mouse): Pon1 (P52430), Pon2 (Q62086), Pon3 (Q62087)
- Oryctolagus cuniculus (Rabbit): PON1 (P27170), PON3 (Q9BGN0)
- Pseudomonas fluorescens: estF (P22862)
- Rattus norvegicus (Rat): Pon1 (P55159), Pon2 (Q6AXM8), Pon3 (Q68FP2)
- Saccharolobus solfataricus (Sulfolobus solfataricus): are (B5BLW5)
- Vibrio mimicus: Q07792
